# HMG box transcription factor 1
KEGG ortholog K21644
Symbol: HBP1

## Genes in model organisms
  Homo sapiens (human): HBP1
  Mus musculus (house mouse): Hbp1
